Category: Cytosol;Nuclear speckles
Organism: Homo sapiens
Source: HPA subcellular, additional location

Members (9):
1. ATP6V0A1, HES5, KAZN, LNP1, LPXN, PPP4R3A, SLC28A1, TERT, UBASH3A